Reaction: beta-D-talopyranose (MNXM1105844) + NADP(+) (MNXM5) = H(+) (MNXM1) + NADPH (MNXM738702) + D-Talono-1,4-lactone (MNXM819740)
Mass and charge balanced.
Compounds:
- beta-D-talopyranose (MNXM1105844; chebi:83029), C6H12O6, charge 0, SMILES OC[C@H]1O[C@@H](O)[C@@H](O)[C@@H](O)[C@H]1O
- NADP(+) (MNXM5; chebi:58349), C21H25N7O17P3, charge -3, SMILES NC(=O)C1=CC=C[N+]([C@@H]2O[C@H](COP(=O)([O-])OP(=O)([O-])OC[C@H]3O[C@@H](N4C=NC5=C4N=CN=C5N)[C@H](OP(=O)([O-])[O-])[C@@H]3O)[C@@H](O)[C@H]2O)=C1
- H(+) (MNXM1; mnx:PROTON), H, charge 1, SMILES [H+]
- NADPH (MNXM738702; chebi:57783), C21H26N7O17P3, charge -4, SMILES NC(=O)C1=CN([C@@H]2O[C@H](COP(=O)([O-])OP(=O)([O-])OC[C@H]3O[C@@H](N4C=NC5=C4N=CN=C5N)[C@H](OP(=O)([O-])[O-])[C@@H]3O)[C@@H](O)[C@H]2O)C=CC1
- D-Talono-1,4-lactone (MNXM819740; sabiorkM:30800), C6H10O6, charge 0, SMILES O=C1O[C@@H]([C@H](O)CO)[C@H](O)[C@@H]1O

The same reaction in each source database:
- SABIO-RK: NADP+ + D-Talose = H+ + NADPH + D-Talono-1,4-lactone

Names: L-arabinose 1-dehydrogenase [NAD(P)(+)]
EC numbers: 1.1.1.376 (L-arabinose 1-dehydrogenase [NAD(P)(+)])
Source identifiers: SABIO-RK 14863
MetaNetX MNXR172672
